Text mining of the figure suggests these Homo sapiens genes: MYD88, TRAF6, NLRP3

Caption: Schematic diagram of inflammatory signaling pathway (By Figdraw)
Paper: Traditional Chinese medicine compounds modulate signaling pathways to improve cardiac-related pathology. Luwen Zhang, et al. Front Pharmacol. 2025;16(NA). PMC12000890, F3
Pathway figure: Traditional Chinese medicine compounds modulate signaling pathways to improve cardiac-related pathology
